Reaction catalysed:
- 2-O-sulfo-alpha,alpha-trehalose + octadecanoyl-CoA = 2-O-sulfo-2'-O-octadecanoyl-alpha,alpha-trehalose + CoA
- 2-O-sulfo-alpha,alpha-trehalose + hexadecanoyl-CoA = 2-O-sulfo-2'-O-hexadecanoyl-alpha,alpha-trehalose + CoA
Rhea reactions: 2-O-sulfo-alpha,alpha-trehalose + hexadecanoyl-CoA = 2-O-sulfo-2'-O-hexadecanoyl-alpha,alpha-trehalose + CoA (RHEA:44060); 2-O-sulfo-alpha,alpha-trehalose + octadecanoyl-CoA = 2-O-sulfo-2'-O-octadecanoyl-alpha,alpha-trehalose + CoA (RHEA:58048)

Swiss-Prot proteins (5 in 5 organisms):
- Mycobacterium bovis (strain ATCC BAA-935 / AF2122/97): papA2 (Q7TVL3)
- Mycobacterium bovis (strain BCG / Pasteur 1173P2): papA2 (A1KQF4)
- Mycobacterium tuberculosis (strain ATCC 25177 / H37Ra): papA2 (A5U9E9)
- Mycobacterium tuberculosis (strain ATCC 25618 / H37Rv): papA2 (P9WIK7)
- Mycobacterium tuberculosis (strain CDC 1551 / Oshkosh): papA2 (P9WIK6)

This is EC 2.3.1.288, 2-O-sulfo trehalose long-chain-acyltransferase.
Class: Transferases (EC 2.-.-.-) > Acyltransferases (EC 2.3.-.-) > Transferring groups other than amino-acyl groups (EC 2.3.1.-)
Comments:
- This mycobacterial enzyme catalyzes the acylation of 2-O-sulfo-alpha,alpha-trehalose at the 2' position by a C16 or C18 fatty acyl group during the biosynthesis of mycobacterial sulfolipids.
